Pathway: lipid IV(A) biosynthesis
Organism: Hamiltonella defensa subsp. Acyrthosiphon pisum (strain 5AT)

Class: Glycolipid biosynthesis

Sub-pathway: lipid IV(A) from (3R)-3-hydroxytetradecanoyl-[acyl-carrier-protein] and UDP-N-acetyl-alpha-D-glucosamine
Step 1 of 6: Acyl-[acyl-carrier-protein]--UDP-N-acetylglucosamine O-acyltransferase, gene lpxA (HDEF_0588), UniProt C4K437, EC 2.3.1.129
  a (3R)-hydroxyacyl-[ACP] + UDP-N-acetyl-alpha-D-glucosamine = a UDP-3-O-[(3R)-3-hydroxyacyl]-N-acetyl-alpha-D-glucosamine + holo-[ACP] [RHEA:67812]
  Location: Cytoplasm
  Function: Involved in the biosynthesis of lipid A, a phosphorylated glycolipid that anchors the lipopolysaccharide to the outer membrane of the cell.
  Evidence for the pathway: by sequence model
Step 2 of 6: UDP-3-O-acyl-N-acetylglucosamine deacetylase, gene lpxC (HDEF_1777), UniProt C4K730, EC 3.5.1.108
  a UDP-3-O-[(3R)-3-hydroxyacyl]-N-acetyl-alpha-D-glucosamine + H2O = a UDP-3-O-[(3R)-3-hydroxyacyl]-alpha-D-glucosamine + acetate [RHEA:67816]
  Cofactors: Zn(2+)
  Function: Catalyzes the hydrolysis of UDP-3-O-myristoyl-N-acetylglucosamine to form UDP-3-O-myristoylglucosamine and acetate, the committed step in lipid A biosynthesis.
  Evidence for the pathway: by sequence model
Step 4 of 6: UDP-2,3-diacylglucosamine hydrolase, gene lpxH (HDEF_1543), UniProt C4K6H0, EC 3.6.1.54
  UDP-2-N,3-O-bis[(3R)-3-hydroxytetradecanoyl]-alpha-D-glucosamine + H2O = 2-N,3-O-bis[(3R)-3-hydroxytetradecanoyl]-alpha-D-glucosaminyl 1-phosphate + UMP + 2 H(+) [RHEA:25213]
  Cofactors: Mn(2+)
  Location: Cell inner membrane; Peripheral membrane protein; Cytoplasmic side
  Function: Hydrolyzes the pyrophosphate bond of UDP-2,3-diacylglucosamine to yield 2,3-diacylglucosamine 1-phosphate (lipid X) and UMP by catalyzing the attack of water at the alpha-P atom. Involved in the biosynthesis of lipid A, a phosphorylated glycolipid that anchors the lipopolysaccharide to the outer membrane of the cell.
  Evidence for the pathway: by sequence model
Step 6 of 6: Tetraacyldisaccharide 4'-kinase, gene lpxK (HDEF_0231), UniProt C4K356, EC 2.7.1.130
  a lipid A disaccharide + ATP = a lipid IVA + ADP + H(+) [RHEA:67840]
  Evidence for the pathway: by sequence model
